Type: protein
Organism: Homo sapiens

Curated causal relations that act on it:
1. [this protein] ([this protein]) up-regulates the activity of [this protein] by binding.
  Evidence (PMID 11812799; in vitro): The basic helix-loop-helix factor, [this protein], functions as a transcriptional activator by binding to E-boxes as a heterodimer

Regulated entity: HAND2
Identifier: P61296
Protein name: Heart- and neural crest derivatives-expressed protein 2